Pathway figure: Downstream effects analysis enables prediction of the effect of gene expression changes in each treatment
Paper: Inhibition of DNA and Histone Methylation by 5-Aza-2′-Deoxycytidine (Decitabine) and 3-Deazaneplanocin-A on Antineoplastic Action and Gene Expression in Myeloid Leukemic Cells. Richard L. Momparler, et al. Front Oncol. 2017;7:19. PMC5309231, F3
Candidate Homo sapiens genes, from OCR of the figure and alias matching: CREM, FGR, CFLAR, LGALS1, CASP9, PRKCB, BCL2L1, PRTN3, TNFSF10, TNFRSF10B, TGFA, TNF

Caption: Downstream effects analysis enables prediction of the effect of gene expression changes in each treatment. (A) The heat map visualizes the downstream effects analysis results across the multiple treatments. The top clusters of diseases or biological functions that are predicted to increase or decrease in at least one treatment are shown. The disease or function scores are displayed using a gradient from dark blue to orange for activation z-scores. (B) The network of the top activated biological function in 5-AZA-CdR + DZNep treatment (apoptosis of leukemia cell lines) is shown. The edges are colored orange when leading to activation of the downstream node, blue when leading to its inhibition, and yellow if the findings underlying the relationship are inconsistent with the state of the downstream node. The predicted downstream effect of the observed expression changes on apoptosis is stronger pathway activation under the joint effect of 5-AZA-CdR and DZNep (activation z-score = 0.22).
